Organism: Mus musculus

Ligands in cell-cell communication lists:
[this receptor]: listed by CellChatDB v2, ConnectomeDB2025; PCDH signalling; cell-cell contact; PMID 35253643, 32694982, 25171406

Receptor: Pcdhb7